PIN4 (protein (peptidylprolyl cis/trans isomerase) NIMA-interacting, 4 (parvulin))
Signalling relations curated in SPIKE. Organism: Homo sapiens.

Interacts with: MPG (Y2H) [PMID 17145710]; EPB41 (Y2H) [PMID 17145710]; EZH2 (IP) [PMID 16169070]; DNM1 (IP) [PMID 16169070]; ASCC2 (IP) [PMID 16169070]; SPTAN1 (IP) [PMID 16169070]